N-Acetyl-D-glucosamine = N-Acetyl-D-mannosamine ( Aminosugars metabolism )

Organism: Homo sapiens
Source: INOH (Pathway Commons 12) MI0020462

Steps:

Step 1. Isomerization
Reaction: N-Acetyl-D-mannosamine <=> N-Acetyl-D-glucosamine
Compartment: cell
Catalyst: RENBP

Genes (1): RENBP